ARPC5L: pathway-derived functional interactions
Reactome functional interaction network. Organism: Homo sapiens.

- ARPC5L is acted on by [catalysis, same complex] HTT.
- ARPC5L is acted on by [catalysis] SH3GL3.
- ARPC5L is functionally linked, without direction, to [same complex, shared input] VCL.
- ARPC5L is functionally linked, without direction, to [same complex] ACTA1, ACTA2, ACTB, ACTBL2, ACTC1, ACTG1, ACTG2, ACTR2, AP2A1, AP2A2, HIP1.